Poxviridae core protein A15
KEGG ortholog K25982
Symbol: A15L

Functional classification:
* KEGG Orthology (KO) > Brite Hierarchies > Viral protein families > Viral proteins
* Viral proteins > dsDNA viruses > Poxviridae

References:
* Szajner P et al. A complex of seven vaccinia virus proteins conserved in all chordopoxviruses is required for the association of membranes and viroplasm to form immature virions. Virology 330:447-59 (2004) PMID:15567438
